Text mining of the figure suggests these Homo sapiens genes: AHR, CRH, SOCS3, TLR4, MYD88

Caption: Interaction between the HPA axis and the gut microbiota in stressful situations. Prolonged cortisol secretion in response to chronic stress can disrupt the composition of the gut microbiota, leading to dysbiosis. This promotes the overgrowth of Gram-negative bacteria, which produce increased levels of LPS. LPS then compromises the integrity of the intestinal barrier by increasing epithelial permeability. Once weakened, LPS can translocate into the lamina propria, where it binds to TLR4 on the surfaces of intestinal dendritic cells, macrophages and epithelial cells. This interaction activates a signalling cascade involving adaptor proteins such as MyD88, ultimately leading to the activation of NF-κB. NF-κB then triggers the transcription of genes that encode proinflammatory cytokines, such as TNF-α, IL-6 and IL-1β. This results in chronic, low-grade inflammation. Elevated levels of IL-6 and other cytokines can impair the expression of glucocorticoid receptors through JAK/STAT signalling, thereby weakening negative feedback regulation of the HPA axis. This dysregulation perpetuates elevated cortisol levels during chronic stress. In the context of dysbiosis, cytokines such as IL-6 and IFN-γ stimulate IDO-1 activity, shifting tryptophan metabolism towards the kynurenine pathway. This increases the production of neurotoxic metabolites such as KYN and QA, while the levels of serotonin and protective indole derivatives decline. Consequently, the activation of AhR, which plays a role in maintaining mucosal immune homeostasis, is reduced. Abbreviations: ACTH—adrenocorticotropic hormone; AhR—aryl hydrocarbon receptor; BBB—blood–brain barrier; CRH—corticotropin-releasing hormone; GR-α/β—glucocorticoid receptors; HPA—hypothalamic–pituitary–adrenal axis; IDO-1—indoleamine 2,3-dioxygenase; IFN-γ—interferon-gamma; IL-1β—interleukin 1β; IL-6—interleukin 6; JAK/STAT—Janus kinases/signal transducer and activator of transcription; KA—kynurenic acid; KP—kynurenine pathway; KYN—kynurenine; LPS—lipopolysaccharides; MyD88—myeloid differentiation primary response 88; NF-κB—nuclear factor-kappa B; TLR4—Toll-like receptor 4; SOCS3—suppressor of cytokine signaling 3; TNF-α—tumor necrosis factor-alpha; QA—quinolinic acid. This figure was created using Servier Medical Art (available at https://smart.servier.com/) (accessed on 1 May 2025)
Paper: Integrative Neuroimmune Role of the Parasympathetic Nervous System, Vagus Nerve and Gut Microbiota in Stress Modulation: A Narrative Review. Natalia Kurhaluk, et al. Int J Mol Sci. 2025 Dec;26(23). PMC12692660, F5
Pathway figure: Interaction between the HPA axis and the gut microbiota in stressful situations
